Cysteine dioxygenase type 1 (gene CDO1, UniProt Q3SZU4, BMDBP00683)

Organism: Bos taurus
Type: enzyme
EC: 1.13.11.20
General function: Involved in cysteine dioxygenase activity

Reactions
L-Cysteine + Oxygen => 3-Sulfinoalanine

Pathways
Cysteine Metabolism (SMP0087189); Hypotaurine from L-cysteine: step 1/2; Organosulfur biosynthesis; Taurine and Hypotaurine Metabolism (SMP0087214); Taurine biosynthesis

Associated metabolites
L-Cysteine; Iron; 3-Sulfinoalanine